Organism: Schizosaccharomyces pombe
Source: UbiBrowser, known E3 ligase substrates

Substrates (1):
- cdc25 (protein tyrosine phosphatase Cdc25): PMID 8635463

E3 family: HECT
E3 ubiquitin ligase: pub1 (HECT-type ubiquitin-protein ligase E3 Pub1)
